Reaction: 1-16:0-2-lysophosphatidylcholine + (6Z,9Z,12Z)-octadecatrienoate = Phosphatidylcholine(16:0/18:3(6Z,9Z,12Z)) + H2O
Not balanced or not checked.

The same reaction in each source database:
- BiGG: H+ + Gamma-linolenic acid + 1-16:0-2-lysophosphatidylcholine = H2O H2O + Phosphatidylcholine(16:0/18:3(6Z,9Z,12Z))

Names: Phospholipase A2 (16:0/18:3(6Z,9Z,12Z)) (phosphatidylcholine)

Source identifiers: BiGG PLA2PC_PALM_GLNA_c
MetaNetX MNXR160924
